# Cinperene (USAN)
KEGG drug D02646

Properties
Formula: C25H28N2O2
Exact mass: 388.2151
Mol weight: 388.50

Efficacy
Antipsychotic

Cross-references
CAS: 14796-24-8
PubChem: 17396816
ChEBI: 177553
LigandBox: D02646
NIKKAJI: J8.523E
